DUMP biosynthesis in Legionella pneumophila (strain Corby)

Class: Pyrimidine metabolism

Sub-pathway: dUMP from dCTP (dUTP route)
Step 2 of 2: Deoxyuridine 5'-triphosphate nucleotidohydrolase, gene dut (LPC_1991), UniProt A5IEX1, EC 3.6.1.23
  dUTP + H2O = dUMP + diphosphate + H(+) [RHEA:10248]
  Cofactors: Mg(2+)
  Function: This enzyme is involved in nucleotide metabolism: it produces dUMP, the immediate precursor of thymidine nucleotides and it decreases the intracellular concentration of dUTP so that uracil cannot be incorporated into DNA.
  Evidence for the pathway: by sequence model
